A KEGG ortholog group

Functional classification
* KEGG Orthology (KO) > Brite Hierarchies > Protein families: signaling and cellular processes > Secretion system
* Secretion system > Type VI secretion system > Imp/Vas secretion system core components

Name of this ortholog: type VI secretion system protein VasJ
KEGG ortholog K11910
Symbol: vasJ

Genes in model organisms
* Pseudomonas aeruginosa PAO1: PA1656

Cross-references
* COG: COG3515
* TC: 3.A.23.1

References
* Filloux A et al. The bacterial type VI secretion machine: yet another player for protein transport across membranes. Microbiology 154:1570-83 (2008) doi:10.1099/mic.0.2008/016840-0
* Coulthurst SJ. The Type VI secretion system - a widespread and versatile cell targeting system. Res Microbiol 164:640-54 (2013) doi:10.1016/j.resmic.2013.03.017
